Organism: Pseudomonas putida (strain GB-1)

Member: Phosphatidylglycerol--prolipoprotein diacylglyceryl transferase, gene lgt (PputGB1_5195), UniProt B0KP20, EC 2.5.1.145
  L-cysteinyl-[prolipoprotein] + a 1,2-diacyl-sn-glycero-3-phospho-(1'-sn-glycerol) = an S-1,2-diacyl-sn-glyceryl-L-cysteinyl-[prolipoprotein] + sn-glycerol 1-phosphate + H(+) [RHEA:56712]
  Location: Cell inner membrane; Multi-pass membrane protein
  Function: Catalyzes the transfer of the diacylglyceryl group from phosphatidylglycerol to the sulfhydryl group of the N-terminal cysteine of a prolipoprotein, the first step in the formation of mature lipoproteins.
  Evidence for the pathway: by sequence model

Pathway: lipoprotein biosynthesis (diacylglyceryl transfer) (protein modification) in Pseudomonas putida (strain GB-1).
